# ABCB1
Class: transporter
Family: ABCB subfamily
Genes: human ABCB1; mouse Abcb1a; rat Abcb1a

Ligands:
- WS-898 (inhibitor, inhibition; pIC50 8.3; human; PMID 34723530)
- biricodar (inhibitor, inhibition; pIC50 5.3; human; PMID 11844674)
- compound 14 [PMID: 30925062] (inhibitor, competitive; pIC50 5.8; human; PMID 30925062)
- compound 14 [PMID: 30925062] (inhibitor, competitive; pIC50 6.2; human; PMID 30925062)
- elacridar (inhibitor, inhibition; pKi 7.4; human; PMID 12636153)
- encequidar (inhibitor, inhibition; pIC50 7.3; human; PMID 33729781)
- tariquidar (inhibitor, inhibition; pIC50 7.4; mouse; PMID 10098671)
- valspodar (inhibitor, inhibition; pKi 5.9; human; PMID 10198227)
- zosuquidar (inhibitor, inhibition; pKi 7.2; human; PMID 10411602)
- WS-917 (binding; pIC50 8.3; human; PMID 39425773)